# Carbinoxamine diphenyldisulfonate (JAN)
KEGG drug D09808

Properties:
  Formula: (C16H19ClN2O)2. C12H10O6S2. H2O
  Exact mass: 912.2396
  Mol weight: 913.93

Efficacy:
  Antiallergic, H1 receptor antagonist

Targets:
  HRH1

Pathways of the targets:
  Neuroactive ligand-receptor interaction (hsa04080)
  Inflammatory mediator regulation of TRP channels (hsa04750)

Interactions:
  Drug interaction

Class:
  Anti-allergic agent
  DG01557  Histamine receptor antagonist
  DG01482  Histamine receptor H1 antagonist

Classification:
  Anatomical Therapeutic Chemical (ATC) classification > R RESPIRATORY SYSTEM > R06 ANTIHISTAMINES FOR SYSTEMIC USE > R06A ANTIHISTAMINES FOR SYSTEMIC USE > R06AA Aminoalkyl ethers > R06AA08 Carbinoxamine
  Drug groups > Anti-allergic agent > DG01557  Histamine receptor antagonist > DG01482  Histamine receptor H1 antagonist > DG01095  Carbinoxamine
  Target-based classification of drugs > G Protein-coupled receptors > Rhodopsin family > Histamine > HRH1

Comment:
  ATC code: R06AA08
  Chemical structure group: DG01095
  Product (DG01095): D01336<US>

Cross-references:
  PubChem: 124490548
